MNXR198278: isovaleryl-CoA dehydrogenase

Reaction: FADH2 + 2-methylbut-2-enoyl-coenzyme A = FAD + (2S)-2-methylbutanoyl-CoA + 2 H(+)
Mass and charge balanced.
EC numbers: 1.3.8.4 (isovaleryl-CoA dehydrogenase); 1.3.8.7 (medium-chain acyl-CoA dehydrogenase); 1.3.99; 1.3.99.12 (Transferred entry: 1.3.8.5)

The same reaction in each source database:
- SABIO-RK 3002: FAD + 2-Methylbutanoyl-CoA = FADH2 + 2-Methylbut-2-enoyl-CoA
